cudraflavone B
Homo sapiens, Comparative Toxicogenomics Database, MeSH C542041

Cudraflavone B results in increased expression of protein:
- BAX, CDKN1A, CDKN1B, SIRT1, TP53 (PMID 23881456)

Cudraflavone B results in increased activity of protein:
- CASP3, MAPK1, MAPK3 (PMID 23881456)

Cudraflavone B results in decreased expression of protein:
- BCL2 (PMID 23881456)

Cudraflavone B results in decreased phosphorylation of protein:
- RB1 (PMID 23881456)

Cudraflavone B affects the localization of protein:
- RELA (PMID 23881456)

Cudraflavone B results in increased expression of mRNA:
- SIRT1 (PMID 23881456)

Interactions in context:
- Resveratrol inhibits the reaction [cudraflavone B results in increased expression of BAX protein] (PMID 23881456)
- sirtinol promotes the reaction [cudraflavone B results in increased expression of BAX protein] (PMID 23881456)
- Resveratrol inhibits the reaction [cudraflavone B results in decreased expression of BCL2 protein] (PMID 23881456)
- sirtinol promotes the reaction [cudraflavone B results in decreased expression of BCL2 protein] (PMID 23881456)
- Resveratrol inhibits the reaction [cudraflavone B results in increased activity of CASP3 protein] (PMID 23881456)
- sirtinol promotes the reaction [cudraflavone B results in increased activity of CASP3 protein] (PMID 23881456)
- Resveratrol inhibits the reaction [cudraflavone B results in increased expression of CDKN1A protein] (PMID 23881456)
- sirtinol promotes the reaction [cudraflavone B results in increased expression of CDKN1A protein] (PMID 23881456)
- Resveratrol inhibits the reaction [cudraflavone B results in increased expression of CDKN1B protein] (PMID 23881456)
- sirtinol promotes the reaction [cudraflavone B results in increased expression of CDKN1B protein] (PMID 23881456)
- cudraflavone B results in increased phosphorylation of and results in increased degradation of NFKBIA protein (PMID 23881456)
- Resveratrol inhibits the reaction [cudraflavone B results in decreased phosphorylation of RB1 protein] (PMID 23881456)
- sirtinol promotes the reaction [cudraflavone B results in decreased phosphorylation of RB1 protein] (PMID 23881456)
- Resveratrol promotes the reaction [cudraflavone B results in increased expression of SIRT1 mRNA] (PMID 23881456)
- Resveratrol promotes the reaction [cudraflavone B results in increased expression of SIRT1 protein] (PMID 23881456)
- sirtinol inhibits the reaction [cudraflavone B results in increased expression of SIRT1 mRNA] (PMID 23881456)
- sirtinol inhibits the reaction [cudraflavone B results in increased expression of SIRT1 protein] (PMID 23881456)
- Resveratrol inhibits the reaction [cudraflavone B results in increased expression of TP53 protein] (PMID 23881456)
- sirtinol promotes the reaction [cudraflavone B results in increased expression of TP53 protein] (PMID 23881456)

Effects on cell and tissue processes:
- cudraflavone B results in increased apoptotic process, in Mouth, Cell Line, Tumor (PMID 23881456)
- cudraflavone B results in increased apoptotic process, in Mouth, Tumor Cells, Cultured (PMID 23881456)
- Resveratrol inhibits the reaction [cudraflavone B results in increased apoptotic process], in Mouth, Cell Line, Tumor (PMID 23881456)
- Resveratrol inhibits the reaction [cudraflavone B results in increased apoptotic process], in Mouth, Tumor Cells, Cultured (PMID 23881456)
- sirtinol promotes the reaction [cudraflavone B results in increased apoptotic process], in Mouth, Cell Line, Tumor (PMID 23881456)
- sirtinol promotes the reaction [cudraflavone B results in increased apoptotic process], in Mouth, Tumor Cells, Cultured (PMID 23881456)
- cudraflavone B results in decreased cell population proliferation, in Mouth, Tumor Cells, Cultured (PMID 23881456)
- cudraflavone B results in decreased cell population proliferation, in Mouth, Cell Line, Tumor (PMID 23881456)
- Resveratrol inhibits the reaction [cudraflavone B results in decreased cell population proliferation], in Mouth, Tumor Cells, Cultured (PMID 23881456)
- sirtinol promotes the reaction [cudraflavone B results in decreased cell population proliferation], in Mouth, Tumor Cells, Cultured (PMID 23881456)
- sirtinol promotes the reaction [cudraflavone B results in decreased cell population proliferation], in Mouth, Cell Line, Tumor (PMID 23881456)
- cudraflavone B results in increased negative regulation of mitotic cell cycle, in Mouth, Tumor Cells, Cultured (PMID 23881456)
- cudraflavone B results in increased negative regulation of mitotic cell cycle, in Mouth, Cell Line, Tumor (PMID 23881456)
